Extracellular electron transport (EET) in Shewanella oneidensis MR-1 builds proton motive force (pmf)
Redox Sensing within the Genus Shewanella. Howard W. Harris, et al. Front Microbiol. 2017;8:2568. PMC5789149, F1

(A) Extracellular electron transport (EET) in Shewanella oneidensis MR-1 builds proton motive force (pmf). Under anaerobic conditions members of the genus Shewanella can transport electrons from the inner membrane, periplasm, outer membrane, and an electrode via a chain of cytochromes and menaquinones (MQ) known collectively as extracellular electron transport (EET). Expression of EET cytochromes can fluctuate based on the electron acceptor available in the environment. The number of iron containing c-type heme groups are indicated inside (parenthesis). Electron flows from electron donors, such as lactate, to reduce quinones (Q), which simultaneously transfer H+ into periplasm, building pmf, while also passing electrons to CymA. In the absence of soluble electron acceptors the electrons are transferred to MtrCAB outer membrane complex. This MtrCAB complex can donate electrons directly to terminal electron acceptor, either mineral or anode electrode, or via flavin molecules. The pmf drives the production of ATP and rotation of the polar flagella. “Self-sensing” methyl-accepting chemotaxis proteins (MCPs) control flagella rotation via the chemotaxis signal transduction system (B) and may detect changes in H+ concentration during metal reduction. (B) Likely chemotaxis signal transduction pathway in Shewanella. In response to stimulation, the structure of MCP shifts like a piston, causing the auto phosphorylation of CheA to slow or stop. CheY and CheB are, therefore, not phosphorylated, and this lack of CheY-P allows smooth swimming. This stimulation also has another effect—the CheB is inactive without phosphorylation (it cannot perform as a methylesterase) and this allows for the CheR protein (a continually active methyltransferase) to outcompete and freely methylate the dimer methyl-accepting region of MCP (HAMP domain). This methylation of the MCP acts to increase the auto-phosphorylation rate of CheA Histidine residue. Therefore, the signal transduction system has control over the flagellar reversal frequency in the presence of increased or decreased stimuli, leading to a series of “run-and-reversal” swimming.
